Pathway: AMP biosynthesis via salvage pathway
Organism: Pyrococcus abyssi (strain GE5 / Orsay)

Class: Purine metabolism

Sub-pathway: AMP from ADP
Step 1 of 1: Adenylate kinase, gene adk (PYRAB11150), UniProt Q9UZN1, EC 2.7.4.3
  AMP + ATP = 2 ADP [RHEA:12973]
  Location: Cytoplasm
  Function: Catalyzes the reversible transfer of the terminal phosphate group between ATP and AMP. Plays an important role in cellular energy homeostasis and in adenine nucleotide metabolism.
  Evidence for the pathway: by sequence model
